Pathway figure: Protein O-GlcNAcylation: emerging mechanisms and functions
Paper: Protein O-GlcNAcylation: emerging mechanisms and functions. Xiaoyong Yang, et al. Nat Rev Mol Cell Biol. ;18(7):452-465. PMC5667541, Figure 2
Candidate Homo sapiens genes, from OCR of the figure and alias matching: TPR, CD2, OGT, OGA, SIN3A, GNPNAT1, PGM3, GALE

Caption: a | O-GlcNAc transferase (OGT) may achieve some level of substrate specificity through its amino-terminal tetratricopeptide repeat (TPR) domain. Individually or in combination, TPRs could facilitate substrate recognition by generating unique binding sites that, when occupied, induce a conformational change that permits substrate access to the active site. TPRs 1–6 are required for OGT binding to Sin3a and TPRs 5–6 are required for OGT binding to ten-eleven translocation 2 (TET2), though TPRs 9–12 may also be involved. CDI and II, catalytic domains I and II; PPO, phosphoinositide-binding domain; UDP-GlcNAc, uridine diphosphate N-acetylglucosamine. b | OGT substrate recognition may be additionally mediated by a hierarchy of highly conserved adaptor proteins, each responsible for recognizing and recruiting specific substrates to OGT in a context-dependent manner. For instance, in each of three different nutrient conditions (glucose deprivation, fasting, high glucose), OGT is recruited by a specific adaptor protein (p38, HCF-1, OGA) to O-GlcNAcylate a specific substrate (NF-H, PGC-1α, PKM2), leading to regulation of key downstream cellular pathways (NF-H solubility, gluconeogenic gene expression, aerobic glycolysis). HCF-1, host cell factor C1; OGA, O-GlcNAcase; NF-H, heavy neurofilament polypeptide; PGC-1α, peroxisome proliferator-activated receptor gamma coactivator 1 alpha; PKM2, pyruvate kinase isoform M2. c | Accumulation of unfolded proteins in the endoplasmic reticulum during cellular stress activates the unfolded protein response, which upregulates hexosamine biosynthetic pathway (HBP) gene expression via the transcription factor spliced X-box binding protein 1 (Xbp1s). Increased production of UDP-GlcNAc by the HBP may lead to non-specific O-GlcNAcylation of unfolded proteins in the cytoplasm. O-GlcNAcylation of unfolded proteins may block their aggregation and proteasomal degradation as well as facilitate their re-folding by chaperones with O-GlcNAc-directed lectin activity (e.g. 70 kDa heat shock protein, Hsp70).
